Organism: Streptococcus pyogenes serotype M1

Sub-pathway: AMP from ADP
Step 1 of 1: Adenylate kinase, gene adk (SPy_0074), UniProt P69882, EC 2.7.4.3
  AMP + ATP = 2 ADP [RHEA:12973]
  Location: Cytoplasm
  Evidence for the pathway: by sequence model

Sub-pathway: AMP from adenine
Step 1 of 1: Adenine phosphoribosyltransferase, gene apt (SPy_0927), UniProt P63546, EC 2.4.2.7
  AMP + diphosphate = 5-phospho-alpha-D-ribose 1-diphosphate + adenine [RHEA:16609]
  Location: Cytoplasm
  Function: Catalyzes a salvage reaction resulting in the formation of AMP, that is energically less costly than de novo synthesis.
  Evidence for the pathway: by sequence model

Pathway: AMP biosynthesis via salvage pathway (purine metabolism) in Streptococcus pyogenes serotype M1.
